Signed pathway graph from Reactome. Organism: Homo sapiens.

ATP activates or gives rise to (+) Antigen-bearing MHC Class II : TCR complex:CD4:Lck pY505; Antigen-bearing MHC Class II :TCR complex:CD4: Lck phosphorylated at Tyr394; ADP; Antigen-bearing MHC Class II: TCR with phosphorylated ITAMs:CD4
H2O activates or gives rise to (+) PPi; Antigen-bearing MHC Class II  : TCR complex:CD4:Lck
Csk:Cbp/PAG is a complex of CSK, PAG1
Csk:Cbp/PAG activates or gives rise to (+) ADP
PTPRC activates or gives rise to (+) Antigen-bearing MHC Class II  : TCR complex:CD4:Lck
Antigen-bearing MHC Class II  : TCR complex:CD4:Lck activates or gives rise to (+) Antigen-bearing MHC Class II : TCR complex:CD4:Lck pY505; Antigen-bearing MHC Class II :TCR complex:CD4: Lck phosphorylated at Tyr394; ADP
Antigen-bearing MHC Class II :TCR complex:CD4: Lck phosphorylated at Tyr394 activates or gives rise to (+) ADP; Antigen-bearing MHC Class II: TCR with phosphorylated ITAMs:CD4
Antigen-bearing MHC Class II : TCR complex:CD4:Lck pY505 activates or gives rise to (+) PPi; Antigen-bearing MHC Class II  : TCR complex:CD4:Lck

Genes (4): CD4, CSK, PAG1, PTPRC

Pathway: Phosphorylation of CD3 and TCR zeta chains